Kinase or kinase group: SRC group
Species: Gallus gallus
Database: Phospho.ELM

Substrates and sites (1):
- EFNB1 (ephrin B1): Y312 CPHYEKVSGDYGHPVYIVQEM; Y317 KVSGDYGHPVYIVQEMPPQSP; Y331 EMPPQSPANIYYKV; PMID 11983165
